ceramide de novo biosynthesis (MetaCyc pathway; reactions matched in BKMS-react)

1. sphinganine + NADP+ = 3-dehydrosphinganine + NADPH + H+
   enzyme: 3-dehydrosphinganine reductase (EC 1.1.1.102) [Homo sapiens KDSR; Mus musculus Kdsr; Saccharomyces cerevisiae S288C TSC10; Arabidopsis thaliana TSC10A, TSC10B]
   note: natural substrates
   ids: KEGG R02978; MetaCyc 3-DEHYDROSPHINGANINE-REDUCTASE-RXN,RXN-20505; BRENDA BR29168
2. acyl-CoA + sphinganine = N-acylsphinganine + CoA
   enzyme: sphingosine N-acyltransferase (EC 2.3.1.24) [Homo sapiens CERS1, CERS2, CERS3, CERS4, CERS5, CERS6; Mus musculus Cers1, Cers2, Cers3, Cers4, Cers5, Cers6]; sphingoid base N-palmitoyltransferase (EC 2.3.1.291) [Homo sapiens CERS5, CERS6; Mus musculus Cers5, Cers6; Arabidopsis thaliana LOH2]; very-long-chain ceramide synthase (EC 2.3.1.297) [Homo sapiens CERS2, CERS3; Mus musculus Cers2, Cers3; Saccharomyces cerevisiae S288C LAC1, LAG1]; ultra-long-chain ceramide synthase (EC 2.3.1.298) [Homo sapiens CERS3; Mus musculus Cers3]; sphingoid base N-stearoyltransferase (EC 2.3.1.299) [Homo sapiens CERS1; Mus musculus Cers1]
   note: natural substrates, generic
   ids: KEGG R06517; MetaCyc RXN-7792; BRENDA BS320738,BS449519
3. palmitoyl-CoA + L-serine = CoA + 3-dehydro-D-sphinganine + CO2
   enzyme: serine C-palmitoyltransferase (EC 2.3.1.50) [Homo sapiens SPTLC1, SPTLC2, SPTLC3; Mus musculus Sptlc1, Sptlc2, Sptlc3; Saccharomyces cerevisiae S288C LCB2, LCB1; Arabidopsis thaliana LCB2a, LCB2b, LCB1]
   note: natural substrates
   ids: KEGG R01281; MetaCyc SERINE-C-PALMITOYLTRANSFERASE-RXN; SABIO-RK 1497; BRENDA BR44052
4. a dihydroceramide + 2 ferrocytochrome b5 + O2 + 2 H+ = a (4E)-sphing-4-enine ceramide + 2 ferricytochrome b5 + 2 H2O
   enzyme: sphingolipid 4-desaturase (EC 1.14.19.17) [Homo sapiens DEGS1, DEGS2; Mus musculus Degs1, Degs2; Arabidopsis thaliana At4g04930]
   note: natural substrates, generic, protein
   ids: KEGG R06519; MetaCyc RXN-16332; BRENDA BR51368
Gene names in square brackets are Swiss-Prot proteins with that EC number.